A compound

[Properties]
  Formula: C20H22O6
  Exact mass: 358.1416
  Mol weight: 358.3851

[Reactions]
  (-)-Lariciresinol + NADP+ <=> this compound + NADPH + H+ (R10227, EC 1.23.1.3)
  Coniferyl alcohol <=> this compound (R12145)

[Pathways]
  Biosynthesis of various plant secondary metabolites (map00999)
  Biosynthesis of secondary metabolites (map01110)

[Classification]
  Phytochemical compounds > Phenylpropanoids > Lignans > Lignans

Name of this compound: (-)-Pinoresinol
KEGG compound C20455

[Comment]
  (+)-Pinoresinol

[Cross-references]
  PubChem: 163312192
  PDB-CCD: GEF[PDBj]
